Biphenyl degradation pathway (EAWAG Biocatalysis/Biodegradation Database)

Biphenyl is an aromatic hydrocarbon with some toxicity. A number of bacteria are able to initiate the degradation of the compound by adding molecular oxygen to the ring. Pseudomonia sp. strain LB 400 is particularly noteworthy. It encodes four enzymes and catabolizes biphenyl to benzoate and 2-hydroxypenta-2,4-dienoate through four steps, often called the biphenyl upper pathway. Interestingly, after growth with biphenyl, many bacteria can oxidize polychlorinated biphenyls (PCBs), a group of man-made compounds composed of biphenyl molecules containing from 1 to 10 chlorines, and persistent and toxic in biophere. It has been shown that PCBs follow the same catabolic pathway as biphenyl and use the same enzymes. Biphenyl dioxygenase plays a critical role in PCB degradation by catalyzing the first step. Its activity varies depending on the number of chlorines and their positions on the aromatic ring. The UM-BBD also contains the biodegradation pathway for one model PCB, 4-chlorobiphenyl.
This pathway is a description of the upper pathway for metabolism of biphenyl as encoded by the bph locus of Pseudomonas sp. strain LB400 as described by Seeger, et al. (1995).
Organisms known to start this pathway: Pseudomonas sp. LB400.

Reactions in order from the starting compound:
1. Biphenyl (c1ccc(cc1)-c1ccccc1) + NAD(P)H + H+ + O2 => cis-2,3-Dihydro-2,3-dihydroxybiphenyl (O[C@H]1cccc([C@H]1O)-c1ccccc1) + NAD(P)+; catalysed by biphenyl dioxygenase (EC 1.14.12.18); rule bt0369: mono-carbon-substituted Benzenoid to 1-substituted-2,3-dihydrodihydroxy Benzenoid; reference: Seeger M, Timmis KN, Hofer B. Appl Environ Microbiol (1995) 61(7): 2654-8.
2. 2-Hydroxybiphenyl (Oc1ccccc1-c1ccccc1) + NADH + H+ + O2 => 2,3-Dihydroxybiphenyl (Oc1cccc(c1O)-c1ccccc1) + NAD+ + H2O; catalysed by 2-hydroxybiphenyl 3-monooxygenase (EC 1.14.13.44); rule bt0014: 1-Hydroxy-2-unsubstituted aromatic to 1,2-Dihydroxyaromatic; reference: Suske WA, van Berkel WJ, Kohler HP. J Biol Chem (1999) 274(47): 33355-65.
3. cis-2,3-Dihydro-2,3-dihydroxybiphenyl (O[C@H]1cccc([C@H]1O)-c1ccccc1) + NAD+ => 2,3-Dihydroxybiphenyl (Oc1cccc(c1O)-c1ccccc1) + NADH + H+; catalysed by 2,3-dihydro-2,3-dihydroxybiphenyl dehydrogenase (EC 1.3.1.56); rule bt0255: vic-Dihydrodihydroxyaromatic to vic-Dihydroxyaromatic; reference: Hofer B, Eltis LD, Dowling DN, Timmis KN. Gene (1993) 130(1): 47-55.
4. 2,3-Dihydroxybiphenyl (Oc1cccc(c1O)-c1ccccc1) + O2 => 2-Hydroxy-6-oxo-6-phenylhexa-2,4-dienoate (O\C(=C\C=C/C(=O)c1ccccc1)C([O-])=O) + H+; catalysed by 2,3-dihydroxybiphenyl 1,2-dioxygenase (EC 1.13.11.39); rule bt0008: vic-Dihydroxybenzenoid to extradiol ring cleavage; reference: Furukawa K, Arimura N, Miyazaki T. J Bacteriol (1987) 169(1): 427-9.
5. 2-Hydroxy-6-oxo-6-phenylhexa-2,4-dienoate (O\C(=C\C=C/C(=O)c1ccccc1)C([O-])=O) + H2O => cis-2-Hydroxypenta-2,4-dienoate (O\C(=C\C=C)C([O-])=O) + Benzoate ([O-]C(=O)c1ccccc1) + H+; catalysed by 2-hydroxy-6-oxo-6-phenylhexa-2,4-dienoate hydrolase (EC 3.7.1.8); rule bt0040: 1-Aldo/keto-2,4-diene-5-ol to Carboxylate + 1-ene-4-one; reference: Ahmad D, Fraser J, Sylvestre M, Larose A, Khan A, Bergeron J, Juteau JM, Sondossi M. Gene (1995) 156(1): 69-74.

Text map:
                  Biphenyl
        Pseudomonas sp. strain LB400
                     |
                     |
                     | biphenyl
                     | 2,3-dioxygenase
                     |
                     |
                     v
              cis-2,3-Dihydro-
            2,3-dihydroxybiphenyl
                     |                                             from the
                     | 2,3-dihydro-2,3-                Dibenzothiophene Desulfurization
                     | dihydroxybiphenyl                            Pathway
                     | dehydrogenase                                   |
                     |                                                 |
                     |                  2-hydroxybiphenyl              |
                     v                   3-monooxygenase               v
           2,3-Dihydroxybiphenyl  <--------------------------- 2-Hydroxybiphenyl
                     |
                     |
                     | 2,3-dihydroxybiphenyl
                     | 1,2-dioxygenase
                     |
                     |
                     v
              2-Hydroxy-6-oxo-
          6-phenylhexa-2,4-dienoate
                     |
                     |
                     | 2-hydroxy-6-oxo-6-
                     | phenylhexa-2,4-dienoate
                     | hydrolase
                     |
                     v
           Benzoate  +  cis-2-Hydroxypenta-2,4-dienoate
               |                    |
               |                    |
               |                    |
               |                    |
               v                    v
             to the               to the
            Benzoate          4-Chlorobiphenyl
            Pathway               Pathway